Pathway: L-histidine degradation into L-glutamate
Organism: Salmonella typhimurium (strain LT2 / SGSC1412 / ATCC 700720)

Class: Amino-acid degradation

Sub-pathway: N-formimidoyl-L-glutamate from L-histidine
Step 1 of 3: Histidine ammonia-lyase, gene hutH (STM0791), UniProt Q8ZQQ9, EC 4.3.1.3
  L-histidine = trans-urocanate + NH4(+) [RHEA:21232]
  Location: Cytoplasm
  Evidence for the pathway: by sequence model
Step 3 of 3: Imidazolonepropionase, gene hutI (STM0787), UniProt Q8ZQR2, EC 3.5.2.7
  4-imidazolone-5-propanoate + H2O = N-formimidoyl-L-glutamate [RHEA:23660]
  Cofactors: Zn(2+), Fe(3+)
  Location: Cytoplasm
  Function: Catalyzes the hydrolytic cleavage of the carbon-nitrogen bond in imidazolone-5-propanoate to yield N-formimidoyl-L-glutamate. It is the third step in the universal histidine degradation pathway.
  Evidence for the pathway: by sequence model

Sub-pathway: L-glutamate from N-formimidoyl-L-glutamate (hydrolase route)
Step 1 of 1: Formimidoylglutamase, gene hutG (STM0788), UniProt Q8ZQR1, EC 3.5.3.8
  N-formimidoyl-L-glutamate + H2O = formamide + L-glutamate [RHEA:22492]
  Cofactors: Mn(2+)
  Evidence for the pathway: by sequence model
